Type: protein
Organism: Homo sapiens

Targets:
1. [this protein] down-regulates the activity of ERK1/2 (protein family) by dephosphorylation. PMID 7535768
2. [this protein] down-regulates the activity of Gbeta (protein family) by dephosphorylation. PMID 7535768
3. [this protein] down-regulates the activity of MAPK1 by dephosphorylation at Tyr187, Thr185. PMID 7535768
4. [this protein] down-regulates MAPK1 by dephosphorylation. PMID 8626452
5. [this protein] down-regulates MAPK14 by dephosphorylation. PMID 16849326
6. [this protein] down-regulates the activity of MAPK3 by dephosphorylation at Tyr204, Thr202. PMID 7535768
7. [this protein] down-regulates MAPK8 by dephosphorylation. PMID 9020184
8. [this protein] down-regulates MAPK9 by dephosphorylation. PMID 8626452

Regulator: DUSP4
Identifier: Q13115
Protein name: Dual specificity protein phosphatase 4